Organism: Bacillus subtilis 168
Source: SubtiWiki

Genes in order:
1. bmrA (BSU_34820): multidrug ABC transporter (ATP-binding protein)
2. yvcD (BSU_34810): unknown

Sigma factor: sigA

Operon: bmrA->yvcD operon
